Cilazapril
Homo sapiens, Comparative Toxicogenomics Database, MeSH D017315

Cilazapril results in increased expression of protein:
- ADIPOQ (PMID 19789415)

Cilazapril affects the secretion of protein:
- NPPA (PMID 1457087)

Interactions in context:
- ACE gene polymorphism affects the susceptibility to Cilazapril (PMID 15498266)
- [Cilazapril co-treated with Verapamil] affects the secretion of NPPA protein (PMID 1457087)
- Cilazapril inhibits the reaction [SLC15A1 protein results in increased uptake of glycylsarcosine] (PMID 18713951)

Effects on cell and tissue processes:
- Cilazapril results in decreased regulation of blood pressure, in Cardiovascular System (PMID 1532534, 1720832, 1836986)
- Cilazapril results in decreased regulation of blood pressure, in Blood Vessels (PMID 2468061)
- Hydrochlorothiazide promotes the reaction [Cilazapril results in decreased regulation of blood pressure], in Cardiovascular System (PMID 1532534)
- [Cilazapril co-treated with Verapamil] results in decreased renal sodium excretion, in Urine (PMID 1457087)
- Cilazapril promotes the reaction [Furosemide results in increased renal sodium excretion], in Kidney (PMID 8219659)
- Cilazapril results in decreased renal sodium excretion, in Urine (PMID 1457087)
